XylR - Thermotogales
Thermotogales, RegPrecise 3

Biological process: Xylose utilization
Effector: Xylose; Glucose
Regulator family: ROK
Regulator type: Transcription factor
Regulation mode: repressor
Genomes: Thermotoga sp. RQ2 (27 genes); Thermotoga maritima MSB8 (27 genes); Thermotoga neapolitana DSM 4359 (26 genes); Thermotoga petrophila RKU-1 (27 genes); Thermotoga lettingae TMO (12 genes); Thermotoga naphthophila RKU-10 (27 genes)
Most common sites: ATAATTGATTGATAGAAAAAATT, AATATTTCCCGAAAGGAAAAAAT, ATTTTTTCCTTTCGGGAAATATT, ATTTTTTCTTTACAAAAAATAAC, GTTATTTTTTGTAAAGAAAAAAT, ATTATTTCCCGCATATAATTAAT

Regulated gene orthologs, most conserved first:
- xylR (Xylose-responsive transcription regulator, ROK family): 6 of 6 genomes (TRQ2_0837, TM0110, CTN_0581, Tpet_0814, Tlet_0357, Tnap_0740)
- xylF (Xylose ABC transporter, permease component): 6 of 6 genomes (TRQ2_0835, TM0112, CTN_0578, Tpet_0812, Tlet_0358, Tnap_0742)
- xloE (Xylose oligosaccharides ABC transporter, sugar-binding protein): 6 of 6 genomes (TRQ2_0876, TM0071, CTN_0622, Tpet_0853, Tlet_0350, Tnap_0701)
- xloF (Xylose oligosaccharides ABC transporter, permease protein 1): 6 of 6 genomes (TRQ2_0875, TM0072, CTN_0621, Tpet_0852, Tlet_0351, Tnap_0702)
- xloG (Xylose oligosaccharides ABC transporter, permease protein 2): 6 of 6 genomes (TRQ2_0874, TM0073, CTN_0620, Tpet_0851, Tlet_0352, Tnap_0703)
- xloK (Xylose oligosaccharides ABC transporter, ATP-binding protein 1): 6 of 6 genomes (TRQ2_0873, TM0074, CTN_0619, Tpet_0850, Tlet_0353, Tnap_0704)
- xloL (Xylose oligosaccharides ABC transporter, ATP-binding protein 2): 6 of 6 genomes (TRQ2_0872, TM0075, CTN_0618, Tpet_0849, Tlet_0354, Tnap_0705)
- xyl3 (Beta-xylosidase (EC 3.2.1.37)): 6 of 6 genomes (TRQ2_0871, TM0076, CTN_0616, Tpet_0848, Tlet_0355, Tnap_0706)
- axeA (Acetyl xylan esterase (EC 3.1.1.41)): 6 of 6 genomes (TRQ2_0870, TM0077, CTN_0615, Tpet_0847, Tlet_0356, Tnap_0707)
- xtpN (Predicted xylose oligosaccharide ABC transporter, substrate-binding component): 5 of 6 genomes (TRQ2_0622, TM0309, CTN_0379, Tpet_0608, Tnap_0948)
- bgaL (Beta-galactosidase (EC 3.2.1.23)): 5 of 6 genomes (TRQ2_0621, TM0310, CTN_0377, Tpet_0607, Tnap_0949)
- xylA (Xylose isomerase (EC 5.3.1.5)): 5 of 6 genomes (TRQ2_1162, TM1667, CTN_0720, Tpet_1124, Tnap_1139)
- TM1668 (conserved hypothetical protein): 5 of 6 genomes (TRQ2_1161, TM1668, CTN_0719, Tpet_1123, Tnap_1138)
- adhB (Iron-containing alcohol dehydrogenase): 5 of 6 genomes (TRQ2_0836, TM0111, CTN_0580, Tpet_0813, Tnap_0741)
- xylE (Xylose ABC transporter, substrate-binding component): 5 of 6 genomes (TRQ2_0833, TM0114, Tpet_0810, Tlet_0359, Tnap_0744)
- xylK (Xylose ABC transporter, ATP-binding component): 5 of 6 genomes (TRQ2_0832, TM0115, Tpet_0809, Tlet_0360, Tnap_0745)
- xylB (Xylulose kinase (EC 2.7.1.17)): 5 of 6 genomes (TRQ2_0831, TM0116, Tpet_0808, Tlet_0361, Tnap_0746)
- xynB (Endo-1,4-beta-xylanase B ( EC 3.2.1.8 )): 5 of 6 genomes (TRQ2_0877, TM0070, CTN_0623, Tpet_0854, Tnap_0700)
- xynA1 (Endo-1,4-beta-xylanase A precursor (EC 3.2.1.8)): 5 of 6 genomes (TRQ2_0885, TM0061, CTN_0632, Tpet_0863, Tnap_0691)
- xtpF (Xylan oligosaccharide ABC transporter, permease component 1): 5 of 6 genomes (TRQ2_0886, TM0060, CTN_0634, Tpet_0864, Tnap_0690)
- xtpG (Xylan oligosaccharide ABC transporter, permease component 2): 5 of 6 genomes (TRQ2_0887, TM0059, CTN_0635, Tpet_0865, Tnap_0689)
- xtpK (Xylan oligosaccharide ABC transporter, ATP-binding protein 1): 5 of 6 genomes (TRQ2_0888, TM0058, CTN_0636, Tpet_0866, Tnap_0688)
- xtpL (Xylan oligosaccharide ABC transporter, ATP-binding protein 2): 5 of 6 genomes (TRQ2_0889, TM0057, CTN_0637, Tpet_0867, Tnap_0687)
- xtpE (Xylan oligosaccharide ABC transporter, substrate-binding component): 5 of 6 genomes (TRQ2_0890, TM0056, CTN_0638, Tpet_0868, Tnap_0686)
- aguA (Alpha-glucuronidase (EC 3.2.1.139)): 5 of 6 genomes (TRQ2_0891, TM0055, CTN_0639, Tpet_0869, Tnap_0685)
- xylU (Acetyl xylan esterase XylU (EC 3.1.1.41)): 4 of 6 genomes (TRQ2_0834, TM0113, Tpet_0811, Tnap_0743)
- cenC (Carbohydrate-binding, CenC domain protein): 3 of 6 genomes (TM0062, Tpet_0862, Tnap_0692)
- xynA3 (Endo-1,4-beta-xylanase C precursor (EC 3.2.1.8)): 2 of 6 genomes (TRQ2_1549, CTN_1302)
